Model summarizing the epigenetically regulated MLL2/FOXO/BRD4/c-Myc- axis in reducing the sensitivity of the HER2+ breast cancer cells to Lapatinib, and the synergy of Lapatinib and IBET in suppressing HER2+ breast cancer
An Epigenetic Pathway Regulates Sensitivity of Breast Cancer Cells to HER2 Inhibition via FOXO/c-Myc Axis. Smita Matkar, et al. Cancer Cell. ;28(4):472-485. PMC4748715, F8

A model summarizing the epigenetically regulated MLL2/FOXO/BRD4/c-Myc- axis in reducing the sensitivity of the HER2+ breast cancer cells to Lapatinib, and the synergy of Lapatinib and IBET in suppressing HER2+ breast cancer.
